RHEA:77751: (2E,10E)-dode-2,10-dicenoyl-CoA + oxaloacetate + H2O = (4E,11E)-2-hydroxytrideca-4,11-dien-1,2,3-tricarboxylate + CoA + H(+)

Left side:
- (2E,10E)-dode-2,10-dicenoyl-CoA [(2E,10E)-dode-2,10-dicenoyl-CoA(4−)]: CHEBI:197428; formula C33H50N7O17P3S, charge -4; SMILES C/C=C/CCCCCC/C=C/C(=O)SCCNC(=O)CCNC(=O)[C@H](O)C(C)(C)COP(=O)([O-])OP(=O)([O-])OC[C@H]1O[C@@H](n2cnc3c(N)ncnc32)[C@H](O)[C@@H]1OP(=O)([O-])[O-]
- oxaloacetate [oxaloacetate(2−)]: CHEBI:16452; formula C4H2O5, charge -2; SMILES O=C([O-])CC(=O)C(=O)[O-]
- H2O [water]: CHEBI:15377; formula H2O, charge 0; SMILES O
Right side:
- (4E,11E)-2-hydroxytrideca-4,11-dien-1,2,3-tricarboxylate: CHEBI:197445; formula C16H21O7, charge -3; SMILES C/C=C/CCCCC/C=C/C(C(=O)[O-])C(O)(CC(=O)[O-])C(=O)[O-]
- CoA [coenzyme A(4−)]: CHEBI:57287; formula C21H32N7O16P3S, charge -4; SMILES CC(C)(COP(=O)([O-])OP(=O)([O-])OC[C@H]1O[C@@H](n2cnc3c(N)ncnc32)[C@H](O)[C@@H]1OP(=O)([O-])[O-])[C@@H](O)C(=O)NCCC(=O)NCCS
- H(+) [hydron]: CHEBI:15378; formula H, charge 1; SMILES [H+]
Reaction SMILES (left to right): C/C=C/CCCCCC/C=C/C(=O)SCCNC(=O)CCNC(=O)[C@H](O)C(C)(C)COP(=O)([O-])OP(=O)([O-])OC[C@H]1O[C@@H](N2C=NC3=C2N=CN=C3N)[C@H](O)[C@@H]1OP(=O)([O-])[O-].O=C([O-])CC(=O)C(=O)[O-].[H]O[H]>>C/C=C/CCCCC/C=C/C(C(=O)[O-])C(O)(CC(=O)[O-])C(=O)[O-].CC(C)(COP(=O)([O-])OP(=O)([O-])OC[C@H]1O[C@@H](N2C=NC3=C2N=CN=C3N)[C@H](O)[C@@H]1OP(=O)([O-])[O-])[C@@H](O)C(=O)NCCC(=O)NCCS.[H+]
Status: approved, chemically balanced.

Enzymes curated in Swiss-Prot (2 proteins, 2 organisms):
- Fungal sp. (strain ATCC 74256): phiJ, Alkylcitrate synthase phiJ (A0A348HAY5; physiological direction left-to-right; experimental; PMID:26558485)
- Talaromyces stipitatus (strain ATCC 10500 / CBS 375.48 / QM 6759 / NRRL 1006) (Penicillium stipitatum): tstJ, Alkylcitrate synthase tstJ (B8MKZ3; physiological direction left-to-right; experimental; PMID:26558485)

Literature: PMID:26558485
